Regulon: Glycine regulon
Species: Clostridium nexile DSM 1787
Database: RegPrecise 3
Biological process: Glycine metabolism
Effector: Glycine
Regulator family: RF00504
Regulog: Glycine - Clostridiaceae
Regulator type: RNA regulatory element
Size: 1 genes in 1 operons
Method: comparative genomics reconstruction; positions are relative to the first gene's start codon

Regulated operons:
- alsT. Element: TTAAAAAAACTCTGG... at -187 (score 51.2). Genes: alsT (CLONEX_04109): Na+/alanine symporter.
